Porphobilinogen deaminase (HMBS, UniProt P08397)

Organism: Homo sapiens
EC: 2.5.1.61

Function:
Tetrapolymerization of the monopyrrole PBG into the hydroxymethylbilane pre-uroporphyrinogen in several discrete steps.

Reactions catalysed:
4 Porphobilinogen + Water => Hydroxymethylbilane + 4 Ammonia